Compound: Leucocyanidin
KEGG compound C05906
Also called: 2-(3,4-Dihydroxyphenyl)-3,4-dihydro-2H-1-benzopyran-3,4,5,7-tetrol; 3,3',4,4',5,7-Flavanhexol; 3,4-Cyanidiol; Leucoanthocyanidol; Leucocianidol; Leucocyanidol; Leukocyanidine; Procyanidol; Resivit; 2,3-trans-3,4-cis-Leucocyanidin

[Properties]
- Formula: C15H14O7
- Exact mass: 306.0740
- Mol weight: 306.27

[Reactions]
- Leucocyanidin + NADP+ <=> Taxifolin + NADPH + H+ (R03636, EC 1.1.1.219)
- Cyanidin + Succinate + CO2 + 2 H2O <=> Leucocyanidin + 2-Oxoglutarate + Oxygen + H+ (R05036, EC 1.14.20.4)
- Leucocyanidin + 2-Oxoglutarate + Oxygen <=> Taxifolin + Succinate + CO2 + H2O (R05723, EC 1.14.20.4)
- Leucocyanidin + NADPH + H+ <=> (+)-Catechin + NADP+ + H2O (R06532, EC 1.17.1.3)
- Leucocyanidin + 2-Oxoglutarate + Oxygen <=> cis-Dihydroquercetin + Succinate + CO2 + H2O (R07366, EC 1.14.20.4)

[Pathways]
- Flavonoid biosynthesis (map00941)
- Biosynthesis of phenylpropanoids (map01061)
- Metabolic pathways (map01100)
- Biosynthesis of secondary metabolites (map01110)

[Classification]
- Lipids > PK  Polyketides > PK12 Flavonoids > PK1202 Flavans, Flavanols and Leucoanthocyanidins
- Phytochemical compounds > Flavonoids > Flavonoids > Flavan 3,4-diols

[Comment]
- Same as: D08112

[Cross-references]
- CAS: 93527-39-0
- PubChem: 8194
- ChEBI: 11412 15758
- LIPIDMAPS: LMPK12020203
- KNApSAcK: C00008991
- J-GLOBAL: J862.804A
